Reaction: O2 + Orotate + Reduced DHOD <-> H2O2 + Oxidized DHOD-orotate complex (SABIO-RK)

Escherichia coli: dihydroorotate dehydrogenase (quinone) (EC 1.3.5.2), pyrD (P0A7E1). Source: Insight into the chemistry of flavin reduction and oxidation in Escherichia coli dihydroorotate dehydrogenase obtained by rapid reaction studies (PMID 11284694).
  - Reduced DHOD + Orotate + O2 => H2O2 + Oxidized DHOD-orotate complex; cofactor Riboflavin-5-phosphate